Simplified representation of the central carbon metabolism ofE
Recent advances in engineering the central carbon metabolism of industrially important bacteria. Maria Papagianni. Microb Cell Fact. 2012;11:50-50. PMC3461431, F1

Simplified representation of the central carbon metabolism ofE. coli. (A) glycolysis and gluconeogenesis, (B) anaplerotic reactions, (C) acetate formation and assimilation, (D) TCA cycle, (E) Glyoxylate shunt, (F) PP pathway. The dotted line arrow from oxaloacetate to pyruvate indicates the anaplerotic reaction catalysed by pyruvate carboxylase. The broken line arrows indicate the removal of metabolites.
